MNXR199976: reaction in the MetaNetX namespace

Reaction: 2 diphosphate + microcin C intermediate 4 + H(+) + AMP = microcin C precursor peptide (MccA) + 2 ATP + H2O
Mass and charge balanced.
Compounds:
- diphosphate (MNXM11; chebi:33019), HO7P2, charge -3, SMILES [H]OP(=O)([O-])OP(=O)([O-])[O-]
- microcin C intermediate 4 (MNXM1559857; metacycM:CPD-25928), C39H61N17O18PS, charge -1, SMILES CSCC[C@H](NC=O)C(=O)N[C@@H](CCCNC(N)=[NH2+])C(=O)N[C@H](C(=O)NCC(=O)N[C@@H](CC(N)=O)C(=O)N[C@@H](C)C(=O)N[C@@H](CC(=O)[O-])C(=O)NP(=O)([O-])OC[C@H]1O[C@@H](N2C=NC3=C(N)N=CN=C32)[C@H](O)[C@@H]1O)[C@@H](C)O
- H(+) (MNXM1; mnx:PROTON), H, charge 1, SMILES [H+]
- AMP (MNXM728294; chebi:456215), C10H12N5O7P, charge -2, SMILES NC1=NC=NC2=C1N=CN2[C@@H]1O[C@H](COP(=O)([O-])[O-])[C@@H](O)[C@H]1O
- microcin C precursor peptide (MccA) (MNXM1559853; metacycM:CPD-25924), C29H50N12O12S, charge 0, SMILES CSCC[C@H](NC=O)C(=O)N[C@@H](CCCNC(N)=[NH2+])C(=O)N[C@H](C(=O)NCC(=O)N[C@@H](CC(N)=O)C(=O)N[C@@H](C)C(=O)N[C@@H](CC(N)=O)C(=O)[O-])[C@@H](C)O
- ATP (MNXM3; chebi:30616), C10H12N5O13P3, charge -4, SMILES NC1=NC=NC2=C1N=CN2[C@@H]1O[C@H](COP(=O)([O-])OP(=O)([O-])OP(=O)([O-])[O-])[C@@H](O)[C@H]1O
- H2O (WATER; mnx:WATER), H2O, charge 0, SMILES [H]O[H]

The same reaction in each source database:
- MetaCyc RXN-23328: 2 ATP + microcin C precursor peptide (MccA) + H2O => microcin C intermediate 4 + 2 diphosphate + AMP + H+
